ptr-miR-182
Homo sapiens, miRTarBase

Content: experimentally tested microRNA to target interactions; genes are those of the organism named

Repressed targets with strong evidence (1):
- FOXO3 (forkhead box O3): Immunoblot, Luciferase reporter assay, qRT-PCR (site UUGCCAA); PMID 24871856
